A glycan

Properties:
Mass: 1843.7
Composition: (Gal)3 (GlcNAc)3 (LFuc)3 (Neu5Ac)1

Name of this glycan: (Gal)3 (GlcNAc)3 (LFuc)3 (Neu5Ac)1
KEGG glycan G04329

Cross-references:
CCSD
GlyTouCan: G70868ZC
JCGGDB: JCGG-STR010874
